Pathway figure: Increased expression of lncRNA CASC9 promotes tumor progression by suppressing autophagy-mediated cell apoptosis via the AKT/mTOR pathway in oral squamous cell carcinoma
Paper: Increased expression of lncRNA CASC9 promotes tumor progression by suppressing autophagy-mediated cell apoptosis via the AKT/mTOR pathway in oral squamous cell carcinoma. Yixin Yang, et al. Cell Death Dis. 2019 Feb;10(2):41. PMC6381212, F8
Automatic matches of the figure's words to Homo sapiens gene names (unchecked): CASC9, MTOR, BAX

Caption: CASC9 promotes OSCC progression through enhancing cell proliferation and suppressing autophagy-mediated cell apoptosis via activating the AKT/mTOR signaling pathway
